Organism: Homo sapiens

Steps in order:

1. ZBP1(DAI) recruits RIP1 and RIP3
RIPK3 + RIPK1 + dsDNA:ZBP1 -> dsDNA:ZBP1:RIP1:RIP3
Takes place in: cytosol
Two RIP homotypic interaction motifs (RHIM) were identified in the DAI protein sequence. These two domains were shown to be essential for DAI-induced NFkB activation in human embryonic kidney 293T (HEK293T) cells. DAI forms a complex with two RHIM-containing kinases - RIP1 and RIP3 (Kaiser WJ et al 2008, Rebsamen M et al 2009). Recruitment of RIP3 to DAI was reported to induce RIP3 autophosphorylation. Furthermore, knockdown of RIP1 or RIP3 affected DAI-induced NFkB signals in murine L929 fibroblast and human HEK293T cells (Kaiser WJ et al 2008, Rebsamen M et al 2009).
Where:
  dsDNA:ZBP1 = complex of ZBP1:ZBP1, ZBP1 ligand
  ZBP1:ZBP1 = complex of 2 ZBP1
  ZBP1 ligand = any of HCMV dsDNA, HSV2 dsDNA
  dsDNA:ZBP1:RIP1:RIP3 = complex of RIPK3, RIPK1, dsDNA:ZBP1
PMID: 18941233, 19590578
Follows, from another pathway: ZBP1 binds cytosolic DNA
Next: step 2

2. RIP1 facilitates IKK complex phosphorylation
ATP + CHUK:IKBKB:IKBKG -> ADP + Activated IKK Complex
Takes place in: cytosol
Activators (+): viral dsRNA:TLR3:TRIF:RIP1 [endosome membrane] | dsDNA:ZBP1:RIP1:RIP3
In humans, the IkB kinase (IKK) complex serves as the master regulator for the activation of NF-kappa-B by various stimuli. The IKK complex contains two catalytic subunits, IKK alpha (IKKa, IKK1 or CHUK) and IKK beta (IKKb, IKK2, IKBKB) associated with a regulatory subunit NEMO (IKK gamma or IKBKG). Each catalytic IKK subunit has an N-terminal kinase domain and leucine zipper (LZ) motifs, a helix-loop-helix (HLH) and a C-terminal NEMO binding domain (NBD). IKK catalytic subunits are dimerized through their LZ motifs. In the classical or canonical NF-kappa-B pathway, the activation of the IKK complex is dependent on the phosphorylation of IKKb (IKBKB) at its activation loop and the ubiquitination of IKBKG (NEMO) (Solt et al 2009; Li et al 2002). IKKb (IKBKB) is phosphorylated at Ser177 and Ser181 (Wang et al. 2001). IKBKG (NEMO) ubiquitination by TRAF6 is required for optimal activation of the IKK kinase activity; it is unclear if NEMO subunit undergoes K63-linked or linear ubiquitination. Activated IKK complex phosphorylates IkB alpha (IkBa or NFKBIA) on Ser32 and Ser36 leading to K48-linked ubiquitination and proteasome-dependent degradation of IkB alpha. This leads to the release of active NF-kappa-B dimers.
This Reactome event shows phosphorylation of IKK beta (IKBKB) by TGF-β–activated kinase 1 (TAK1), encoded by the MAP3K7 gene. TAK1 functions downstream of receptor signaling complexes in TLR, TNF-alpha and IL-1 signaling pathways (Xu & Lei 2021). TAK1 appears to be essential for IL-1-induced NF-kappa-B activation since a specific TAK1 inhibitor (5Z)-7-oxozeaenol prevents NF-kappa-B activation in human umbilical vein endothelial cells (HUVEC) (Lammel 2020); also, it prevents NF-kappa-B-mediated TNF production in human myeloid leukaemia U937 cells (Rawlins et al. 1999). TAK1 functions through assembling the TAK1 complex consisting of the coactivators TAB1 and either TAB2 or TAB3 (Shibuya et al. 1996, Sakurai et al. 2000; Xu & Lei 2021). TAB1 promotes TAK1 autophosphorylation at the kinase activation lobe (Sakurai et al. 2000; Brown et al. 2005). The TAK1 complex is regulated by polyubiquitination. The binding of TAB2 or TAB3 to polyubiquitinated TRAF6 may facilitate polyubiquitination of TAB2, -3 by TRAF6 (Ishitani et al. 2003), which in turn results in conformational changes within the TAK1 complex. TAB2 or -3 is recruited to K63-linked polyubiquitin chains of receptor interacting protein (RIP) kinase RIP1 (RIPK1) via the Zinc finger domain of TAB2 or TAB3. RIPK1 functions as an essential component of inflammatory and immune signaling pathways. Ubiquitination of RIPK1 follows the recruitment of TRADD and TRAF2 or -5 (the latter functions as the E3 ubiquitin ligase, but also cIAP1,-2 can ubiquitinate RIPK1 as a response to TNF receptor engagement (Varfolomeev et al. 2008). The IKK complex is also recruited ubiquitin (Ub) chains via its Ub binding domain. Polyubiquitin chains may function as a scaffold for higher order signaling complexes bringing the TAK1 and IKK complexes in close proximity and allowing TAK1 to phosphorylate IKBKB (IKK2) (Kanayama et al. 2004).
The alternative (non-canonical) pathway can be activated via CD40, LTßR, BAFF, RANK, and is therefore limited to cells which express these receptors. It leads to NIK-mediated phosphorylation of IKKa (IKK1, CHUK), which phosphorylates the NFKB2 (p52) precursor p100, leading to the ubiquitin-dependent degradation of its C-terminal part (processing of p100 to the mature p52 subunit) and releasing the NFKB2:RelB complex (Sun 2017). In non-stimulated cells NIK is constitutively degraded by the cIAP1/2:TRAF2:TRAF3 Ub ligase complex; following stimulation, the complex is recruited to the respective receptor comlex where cIAPs ubiquitinates TRAF3, resulting it its degradation and stabilization of NIK. NIK then phosphorylates and activates IKK1 (CHUK), leading to the NFKB2:RelB complex activation (Sun 2017). TRAF3 deubiquitylation by OTUD7B downregulates the NIK-mediated NF-kappa-B activation. (Hu et al 2013). In addition, TAK1 has been shown to interact with NIK and with IKK2, and TAK1 can be stimulated by anti-apoptotic protein, XIAP (Hofer-Warbinek et al. 2000). XIAP is an NF-kB dependent gene, therefore its expression represents a positive regulatory circuit. NIK is also involved in the classical pathway, and is activated by TAK1 in the IL-1 signalling pathway (Ninomiya-Tsui et al. 1999) and Hemophilus influenzae-induced TLR2 signalling pathway (Shuto et al. 2001).
RNA-induced liquid phase separation of SARS-CoV-2 nucleocapsid (N) protein serves as a platform to enhance the interaction between TAK1 and IKK complexes promoting NF-kappa-B-dependent inflammatory responses (Wu Y et al. 2021).
RIP1 polyubiquitination was induced upon TNF- or poly(I-C) treatment of the macrophage cell line RAW264.7 and the U373 astrocytoma line (Cusson-Hermance et al 2005). These workers have suggested that RIP1 may use similar mechanisms to induce NF-kB in the TNFR1- and Trif-dependent TLR pathways.
RIP1 modification with Lys-63 polyubiquitin chains was shown to be essential for TNF-induced activation of NF-kB (Ea et al. 2006). It is thought that TRAF family members mediate this Lys63-linked ubiquitination of RIP1 (Wertz et al. 2004, Tada et al 2001, Vallabhapurapu and Karin 2009), which may facilitate recruitment of the TAK1 complex and thus activation of NF-kB. Binding of NEMO to Lys63-linked polyubiquitinated RIP1 is also required in the signaling cascade from the activated receptor to the IKK-mediated NF-kB activation (Wu et al. 2006).
Where:
  CHUK:IKBKB:IKBKG = complex of CHUK, IKBKG, IKBKB
  Activated IKK Complex = complex of p-S177,S181-IKBKB, IKBKG, p-S176,S180-CHUK
  p-S177,S181-IKBKB: with O-phospho-L-serine at 177, O-phospho-L-serine at 181
  p-S176,S180-CHUK: with O-phospho-L-serine at 176, O-phospho-L-serine at 180
  viral dsRNA:TLR3:TRIF:RIP1 = complex of viral dsRNA:TLR3:TRIF, 2 RIPK1
  viral dsRNA:TLR3:TRIF = complex of 2 TICAM1, viral dsRNA :TLR3
  viral dsRNA :TLR3 = complex of TLR3 ligand, 2 TLR3
  TLR3 ligand = any of Rotavirus dsRNA, HSV1 dsRNA intermediate form, HCV dsRNA intermediate form, HBV dsRNA intermediate form, FLUAV dsRNA Stranded
PMID: 11460167, 11438700, 16603398, 19666475, 23334419, 14633987, 11479302, 15145317, 10838074, 10094049, 10807933, 8638164, 16289117, 15258597, 28580957, 33469458, 18621737, 33895773, 10606001, 32825714, 15327770, 16115877, 12221085, 20300203, 16547522
Follows, from another pathway: Viral dsRNA:TLR3:TRIF complex recruits RIP1
Next: step 3

3. Active IKK Complex phosphorylates NF-kappa-B inhibitor
4 ATP + IkBs:NFkB -> 4 ADP + NFkB Complex + Phospho-NF-kappaB Inhibitor
Takes place in: cytosol
Catalysed by: Activated IKK Complex, protein serine/threonine kinase activity (active unit: p-S177,S181-IKBKB) (EC 2.7.11.-)
Inhibitors (-): NKIRAS
In human, IkBs (NFKBIA, NFKBIB or NFKBIE) are inhibitory proteins that sequesters NF-kappa-B in the cytoplasm, by masking a nuclear localization signal, located just at the C-terminal end of the RelA (p65) subunit of the RelA:NFKB1 heterodimer.
A key event in NF-kappa-B activation involves phosphorylation of IkB by an IkB kinase (IKK). The phosphorylation and ubiquitination of IkB kinase complex is mediated by two distinct pathways, either the classical or alternative pathway. In the classical NF-kappa-B signaling pathway, the activated IKK (IkB kinase) complex, predominantly acting through IKK beta (IKKb, IKBKB) in an IKK gamma (IKBKG, NEMO)-dependent manner, catalyzes the phosphorylation of IkBs (at sites equivalent to Ser32 and Ser36 of human NFKBIA (IkB-alpha) or Ser19 and Ser22 of NFKBIB (IkB-beta)). Once phosphorylated, IkB undergoes ubiquitin-mediated degradation, releasing NF-kappa-B.
Where:
  IkBs:NFkB = complex of IkB, NFkB Complex
  IkB = any of NFKBIA, NFKBIB
  NFkB Complex = complex of NFkB, RELA
  NFkB = any of NFkB1 p50, NFkB2 p52
  Phospho-NF-kappaB Inhibitor = any of p-S32,S36-NFKBIA, p-S19,S23-NFKBIB
  p-S32,S36-NFKBIA: with O-phospho-L-serine at 32, O-phospho-L-serine at 36
  p-S19,S23-NFKBIB: with O-phospho-L-serine at 19, O-phospho-L-serine at 23
  NKIRAS = any of NKIRAS1, NKIRAS2
PMID: 17047224, 19666475, 27701768, 12221085, 10723127
Follows, from another pathway: Activated TAK1 mediates phosphorylation of the IKK Complex; NF-kappa-B inhibitor binds NF-kappa-B complex; Activation of IKK by MEKK1
Next: step 4
Leads on, in another pathway, to: NF-kappa-B complex is transported from cytosol to nucleus

4. NFkB complex translocates from the cytosol to the nucleus
NFkB Complex [cytosol] -> NFkB Complex [nucleoplasm]
Activators (+): DHX9:CpG:MyD88 [cytosol]
NFkB is a family of transcription factors that play pivotal roles in immune, inflammatory, and antiapoptotic responses. There are five NF-kB/Rel family members, p65 (RelA), RelB, c-Rel, p50/p105 (NF-kappa-B1) and p52/p100 (NFkappa-B2), All members of the NFkB family contain a highly conserved DNA-binding and dimerization domain called Rel-homology region (RHR). The RHR is responsible for homo- or heterodimerization. Therefore, NF-kappa-B exists in unstimulated cells as homo or heterodimers; the most common heterodimer is p65/p50. NF-kappa-B is sequestered in the cytosol of unstimulated cells through the interactions with a class of inhibitor proteins called IkBs, which mask the nuclear localization signal of NF-kB and prevent its nuclear translocation. Various stimuli induce the activation of the IkB kinase (IKK) complex, which then phosphorylates IkBs. The phosphorylated IkBs are ubiquitinated and then degraded through the proteasome-mediated pathway. The degradation of IkBs releases NF-kappa-B and and it can be transported into nucleus where it induces the expression of target genes.
DExH/D-box helicase (DHX9)-mediated sensing of CpG-B trigger downstream signaling to NF-κappa B. Knockdown of DHX9 expression by RNA interference in the CpG-B-treated human plasmacytoid dendritic cell line Gen2.2 inhibited nuclear localization of p50 (NF-kappa-B1) subunit of NF-κappa B complex (Kim T et al. 2010).
DNA-dependent activator of IRFs/Z-DNA binding protein 1 (ZBP1 or DAI) recruits RIP1 and RIP3 through RIP homotypic interaction motifs to activate NF-kappaB (Rebsamen M et al. 2009).
Where:
  DHX9:CpG:MyD88 = complex of DHX9:CpG, MyD88
  DHX9:CpG = complex of DHX9, Unmethylated CpG DNA
PMID: 20696886, 15145317, 19590578, 16056267

Members (17): CHUK, DHX9, IKBKB, IKBKG, MYD88, NFKB1, NFKB2, NFKBIA, NFKBIB, NKIRAS1, NKIRAS2, RELA, RIPK1, RIPK3, TICAM1, TLR3, ZBP1

These steps make up the pathway: RIP-mediated NFkB activation via ZBP1
Reactome R-HSA-1810476

Part of: ZBP1(DAI) mediated induction of type I IFNs

Overexpression of human or murine ZBP1 (DAI) in human embryonic kidney 293T cells (HEK293T) activated NF-kB-dependent promoter in a dose-dependent manner. Two RHIM-contaning kinases RIP1 and RIP3 are implicated in ZBP1-induced NFkB activation (Rebsamen M et al 2009; Kaiser WJ et al 2008).
PMID: 18941233, 19590578